IGF signalling pathway in Wilms tumours - A report from the ENCCA Renal Tumours Biology-driven drug development workshop
The IGF signalling pathway in Wilms tumours - A report from the ENCCA Renal Tumours Biology-driven drug development workshop. Mariana Maschietto, et al. Oncotarget. 2014 Sep;5(18):8014-8026. PMC4226664, Figure 1

IGF signalling occurs through stimulation of insulin-like growth factor 1 receptors (IGF1R; shown in blue in the cell membrane) by IGF2 and results in activation of the PI3K and MAPK signalling pathways, an increase in protein synthesis, cell cycle progression, cell growth and avoiding apoptosis. Activation of the IGF pathway through overexpression of IGF2 is frequently seen in Wilms tumour (WT) and is therefore a viable therapeutic target. IGF pathway inhibitors include antisense oligonucleotides which target IGF1R mRNA (green) to prevent their translation into functional protein or molecules that target the IGF1R, which include AMG-479 in combination with Gemcitabine, BMS-754807, Figitumumab, IMC-A12 (alone or with Gemcitabine), NVP-AEW541 and R1507. As frequent epigenomic aberrations are also found in WT (see main text and Table ) targeting enzymes that regulate DNA methylation (DNA methyal transferases; DNMT) or that regulate histone modifications (histone deacetylases; HDAC) may be a viable therapy for patients with WT. In terms of targeting the epigenome, 5-azacytidine, 5-aza-2'-deoxycytidine and Zebularine are DNMT inhibitors and Vorinostat and Romidepsin are both HDAC inhibitors, preventing normal enzymatic activity.

Candidate Homo sapiens genes, from OCR of the figure and alias matching: HDAC4, SIRT2, HDAC9, HDAC3, HDAC5, DNMT1, SIRT5, HDAC2, HDAC11, HDAC10, HDAC7, HDAC8, PIK3R6, PIK3R5, PIK3R3, MAPK10, MAPK8, MAPK11, SIRT7, MAPK3, HDAC1, IGF1R, MAPK9, PIK3CG, PIK3CA, SIRT1, SIRT6, PIK3R4, SIRT4, PIK3CB, MAPK14, HDAC6, PIK3CD, SIRT3, MAPK12, IGF2, MAPK1, MAPK13
